MNXR108262: allyl-alcohol:NADP+ oxidoreductase

Reaction: H(+) + acrolein + NADPH = allyl alcohol + NADP(+)
Mass and charge balanced.
Compounds:
- H(+) (MNXM1; mnx:PROTON), H, charge 1, SMILES [H+]
- acrolein (MNXM2345; chebi:15368), C3H4O, charge 0, SMILES C=CC=O
- NADPH (MNXM738702; chebi:57783), C21H26N7O17P3, charge -4, SMILES NC(=O)C1=CN([C@@H]2O[C@H](COP(=O)([O-])OP(=O)([O-])OC[C@H]3O[C@@H](N4C=NC5=C4N=CN=C5N)[C@H](OP(=O)([O-])[O-])[C@@H]3O)[C@@H](O)[C@H]2O)C=CC1
- allyl alcohol (MNXM3212; chebi:16605), C3H6O, charge 0, SMILES C=CCO
- NADP(+) (MNXM5; chebi:58349), C21H25N7O17P3, charge -3, SMILES NC(=O)C1=CC=C[N+]([C@@H]2O[C@H](COP(=O)([O-])OP(=O)([O-])OC[C@H]3O[C@@H](N4C=NC5=C4N=CN=C5N)[C@H](OP(=O)([O-])[O-])[C@@H]3O)[C@@H](O)[C@H]2O)=C1
EC numbers: 1.1.1; 1.1.1.21 (aldose reductase); 1.1.1.54 (allyl-alcohol dehydrogenase)

The same reaction in each source database:
- KEGG R03572 (allyl-alcohol:NADP+ oxidoreductase): Allyl alcohol + NADP+ <=> Acrolein + NADPH + H+
- MetaCyc ALLYL-ALCOHOL-DEHYDROGENASE-RXN: allyl alcohol + NADP+ <= acrolein + NADPH + H+
- Rhea 12168: allyl alcohol + NADP(+) = acrolein + NADPH + H(+)
- SABIO-RK 3355: NADP+ + 2-Propen-1-ol = H+ + NADPH + Acrolein
- ModelSEED rxn02549 (Allyl-alcohol:NADP+ oxidoreductase; R03572; allyl-alcohol dehydrogenase; allyl-alcohol:NADP+ oxidoreductase): NADP + 2-Propen-1-ol = NADPH + H+ + Propenal
- ModelSEED rxn19144 (allyl-alcohol:NADP+ oxidoreductase; ALLYL-ALCOHOL-DEHYDROGENASE-RXN.d; Allyl-alcohol:NADP+ oxidoreductase; allyl-alcohol dehydrogenase): NADP + 2-Propen-1-ol = NADPH + H+ + Propenal
